MNXR184440: biotin--[methylcrotonoyl-CoA-carboxylase] ligase

Reaction: diphosphate (MNXM11) + N(6)-biotinyl-L-lysine residue (MNXM145588) + 2 H(+) (MNXM1) + AMP (MNXM728294) = BCCP-monomers (MNXM16230) + biotin (MNXM304) + ATP (MNXM3)
Mass and charge balanced.
Compounds:
- diphosphate (MNXM11; chebi:33019), HO7P2, charge -3, SMILES [H]OP(=O)([O-])OP(=O)([O-])[O-]
- N(6)-biotinyl-L-lysine residue (MNXM145588; chebi:83144), C16H26N4O3S*2, charge 0, SMILES [*]N[C@@H](CCCCNC(=O)CCCC[C@@H]1SC[C@@H]2NC(=O)N[C@@H]21)C([*])=O
- H(+) (MNXM1; mnx:PROTON), H, charge 1, SMILES [H+]
- AMP (MNXM728294; chebi:456215), C10H12N5O7P, charge -2, SMILES NC1=NC=NC2=C1N=CN2[C@@H]1O[C@H](COP(=O)([O-])[O-])[C@@H](O)[C@H]1O
- BCCP-monomers (MNXM16230; seedM:cpd22422), C6H14N2O*2, charge 2, SMILES [*][NH2+][C@@H](CCCC[NH3+])C([*])=O
- biotin (MNXM304; chebi:57586), C10H15N2O3S, charge -1, SMILES O=C([O-])CCCC[C@@H]1SC[C@@H]2NC(=O)N[C@@H]21
- ATP (MNXM3; chebi:30616), C10H12N5O13P3, charge -4, SMILES NC1=NC=NC2=C1N=CN2[C@@H]1O[C@H](COP(=O)([O-])OP(=O)([O-])OP(=O)([O-])[O-])[C@@H](O)[C@H]1O
EC numbers: 6.3.4.11 (biotin--[methylcrotonoyl-CoA-carboxylase] ligase)

The same reaction in each source database:
- ModelSEED rxn42138: ATP + BIOT + BCCP-monomers = PPi + AMP + 2 H+ + Biotinylated-MadF-Proteins
